Regulon: YdcR regulon
Species: Cellvibrio japonicus Ueda107
Database: RegPrecise 3
Regulator family: GntR/MocR
Regulator locus tag: CJA_3711
Regulog: YdcR - Oceanospirillales/Alteromonadales
Regulator type: Transcription factor
Size: 2 genes in 1 operons
Method: comparative genomics reconstruction; positions are relative to the first gene's start codon

Regulated operons:
- COG0348-ydcR. Site: ATCTGATACGGTTTT-(9)-AACTGAATCTGTTTT at -104 (score 9.8). Genes: COG0348 (CJA_3712): Polyferredoxin; ydcR (CJA_3711): Transcriptional regulator, GntR family.
